# S-adenosyl-L-methionine:protein-L-isoaspartate O-methyltransferase
KEGG reaction R04190

## Equation
S-Adenosyl-L-methionine + Protein L-isoaspartate <=> S-Adenosyl-L-homocysteine + Protein L-isoaspartate methyl ester

## Compounds
- S-Adenosyl-L-methionine (C00019, C15H22N6O5S)
- S-Adenosyl-L-homocysteine (C00021, C14H20N6O5S)
- Protein L-isoaspartate (C03306, C5H6N2O4R2)
- Protein L-isoaspartate methyl ester (C04311, C6H8N2O4R2)

## Substrate-product pairs
- S-Adenosyl-L-methionine / S-Adenosyl-L-homocysteine (RC00003)
- Protein L-isoaspartate / Protein L-isoaspartate methyl ester (RC00460)

## Enzymes
- protein-L-isoaspartate(D-aspartate) O-methyltransferase (EC 2.1.1.77)

## Cross-references
- RHEA: 12708
